Organism: Homo sapiens
Location: Cell membrane; Cytoplasm; Peripheral membrane protein; Peripheral membrane protein; Golgi apparatus; Golgi stack membrane
General function: Involved in ARF GTPase activator activity
Specific function: Activates the small GTPases ARF1, ARF5 and ARF6. Regulates the formation of post-Golgi vesicles and modulates constitutive secretion. Modulates phagocytosis mediated by Fc gamma receptor and ARF6. Modulates PXN recruitment to focal contacts and cell migration
Domains: Ank (PF00023), PH (PF00169), SH3_1 (PF00018), ArfGap (PF01412)

Associated metabolites:
Guanosine triphosphate

Gene Ontology:
Function: gtpase regulator activity; nucleoside-triphosphatase regulator activity; small gtpase regulator activity; enzyme regulator activity; arf gtpase activator activity; cation binding; ion binding; metal ion binding; binding; transition metal ion binding; zinc ion binding
Process: regulation of cellular metabolic process; regulation of gtp catabolic process; biological regulation; regulation of biological process; regulation of metabolic process; regulation of nucleobase, nucleoside, nucleotide and nucleic acid metabolic process; regulation of nucleotide metabolic process; regulation of nucleotide catabolic process; regulation of purine nucleotide catabolic process; regulation of arf gtpase activity; regulation of ras gtpase activity; regulation of gtpase activity

References:
PMID 15489334, PMID 18669648, PMID 17081983, PMID 18088087, PMID 9455477, PMID 10022920, PMID 10749932, PMID 11304556

Protein: Arf-GAP with SH3 domain, ANK repeat and PH domain-containing protein 2 (gene ASAP2, UniProt O43150, HMDBP01697, locus 2p25|2p24); also called Development and differentiation-enhancing factor 2, PAG3, PAP, Paxillin-associated protein with ARF GAP activity 3, Pyk2 C-terminus-associated protein